SBML model, repository saran-pankaew/autophagy: test


Species
- p21: levels 0-1
- pRB: levels 0-1
- p27Kip1: levels 0-1
- Myc: levels 0-1
- CyclinD1: levels 0-1
- E2F1: levels 0-1
- CyclinE: levels 0-1
- ORC: levels 0-1
- Cdc6: levels 0-1
- Cdt1: levels 0-1
- Pre_RC: levels 0-1
- CyclinA_mRNA: levels 0-1
- FoxM1: levels 0-1
- Cdc25A: levels 0-1
- CyclinA: levels 0-1
- Wee1: levels 0-1
- CyclinB: levels 0-1
- Cdc25B: levels 0-1
- Plk1: levels 0-1
- Cdc25C: levels 0-1
- Cdk1: levels 0-1
- p21_mRNA: levels 0-1
- MTORC1: levels 0-1
- EGF: levels 0-1; fixed
- EGFR: levels 0-1
- RAS: levels 0-1
- BRAF: levels 0-1
- MEK: levels 0-1
- ERK: levels 0-1
- PI3K: levels 0-1
- MTORC2: levels 0-1
- S6K1: levels 0-1
- AKT: levels 0-1
- GSK3: levels 0-1. From Taelman et al., 2010 1.Wnt --| APC --> GSK3 Activation of canonical Wnt signaling resulted in the inhibition of Glycogen Synthase Kinase 3 (GSK3) activity. This inhibition is perform by sequestration of GSK3 by Wnt signaling, into multivesicular bodies (MVBs), so that this enzyme becomes separated from tis many sytosolic substrates. The sequestration of GSK3 extended the half-life of many other proteins in addition to B-catenin, including an artificial Wnt-regulated reporter protein containing GSK3 phosphorylation sites. 2. ERK --| GSK The activity of GSK3b is negatively regulated by phos
- eIF4E: levels 0-1
- p38: levels 0-1
- DUSP1: levels 0-1
- JNK: levels 0-1
- MK2: levels 0-1
- NFkB: levels 0-1
- LEF1: levels 0-1
- TAK1: levels 0-1
- Wnt: levels 0-1; fixed
- IkBs: levels 0-1
- TRAF6: levels 0-1. The function of TRAF6 is activated through the complex which are formed at the cytoplasmic region of the IL1R. This complex composed of MyD88 and IRAK4 and IRAK1 which phosphorylate TRAF6
- bCAT: levels 0-1
- TNF: levels 0-1; fixed
- IKKa_b: levels 0-1. IKK alpha and beta - IKK alpha and beta can be activated via AKT as described in 1. Nidai Ozes et al., 1999 2. Madrid et al., 2001 3. Bai et al., 2009 - However, there are no clear consensus from these articles and this link still seems unclear to me
- IL1R: levels 0-1; fixed
- APC: levels 0-1
- SMAD4: levels 0-1. From Jung et al., 2017, SMAD4 is the functional unit of TGF-b signaling pathways. It forms a complex with SMAD2/3 which is an activator downstream of TGFb signaling pathway. - The function of TGFb signaling is to promote metastasis in colorectal cancer. Through the study Zhang et al., 2014 SMAD4 loss-of-function of in CRC patients has shown the role of SMAD4 to 1. Inhibits tumor proliferation through the upregulation of p21Cip and p27Kip and downregulating c-Myc and Cyclin D1. 2. It also crosstalk with other PI3K signaling pathway by inhibiting PI3K-AKT signaling 3. Inhibit p38-MAPK signaling
- RAD51: levels 0-1
- SSB_RS: levels 0-1
- DSB: levels 0-1
- BRCA: levels 0-1
- RPA: levels 0-1
- PARP: levels 0-1
- ATM: levels 0-1
- MDM2: levels 0-1
- CHEK1: levels 0-1
- CHEK2: levels 0-1
- TP53: levels 0-1
- ATR: levels 0-1
- CLSPN: levels 0-1
- IL6R: levels 0-1
- JAK: levels 0-1
- IL6: levels 0-1; fixed
- STAT3: levels 0-1. JAK/STAT3 signaling is found to be abberantly activated in colorectal cancer. This signaling pathway is involved in the cell growth and proflieration of tumour cells. STAT3 function is also found to be involved in the activation of NFkB signaling pathways. This interaction is demonstrated by Lee et al., 2009 which shows that STAT3 prolongs NF-kB nuclear retention thorugh acetyltransferase p300-mediated RelA acetylation, thereby interfering with NF-kB nuclear export. This resulted in a mechanism for maintaining consittutive NF-kB activity in tumor.
- TGFb: levels 0-1; fixed. TGFb signaling pathway has 2 major functions 1. Canonical signaling -> through the role of SMAD2/3 and SMAD4 which resulted in the cell cycle arrest and higher apoptosis 2. Non-canonical signaling -> through phosphorylation of multiple pathways including - MAPK/p38/JNK signaling - Ras/ERK signaling - PI3K/AKT signaling
- Survival: levels 0-1
- Apoptosis: levels 0-1
- Replication_Catastrophe: levels 0-1
- Mitotic_Catastrophe: levels 0-1
- SMAD2: levels 0-1. TGFb signaling pathway has 2 major functions 1. Canonical signaling -> through the role of SMAD2/3 and SMAD4 which resulted in the cell cycle arrest and higher apoptosis 2. Non-canonical signaling -> through phosphorylation of multiple pathways including - MAPK/p38/JNK signaling - Ras/ERK signaling - PI3K/AKT signaling
- SMAD3: levels 0-1. TGFb signaling pathway has 2 major functions 1. Canonical signaling -> through the role of SMAD2/3 and SMAD4 which resulted in the cell cycle arrest and higher apoptosis 2. Non-canonical signaling -> through phosphorylation of multiple pathways including - MAPK/p38/JNK signaling - Ras/ERK signaling - PI3K/AKT signaling
- SMAD2_3_complex: levels 0-1. TGFb signaling pathway has 2 major functions 1. Canonical signaling -> through the role of SMAD2/3 and SMAD4 which resulted in the cell cycle arrest and higher apoptosis 2. Non-canonical signaling -> through phosphorylation of multiple pathways including - MAPK/p38/JNK signaling - Ras/ERK signaling - PI3K/AKT signaling
- SMAD2_3_4_complex: levels 0-1. TGFb signaling pathway has 2 major functions 1. Canonical signaling -> through the role of SMAD2/3 and SMAD4 which resulted in the cell cycle arrest and higher apoptosis 2. Non-canonical signaling -> through phosphorylation of multiple pathways including - MAPK/p38/JNK signaling - Ras/ERK signaling - PI3K/AKT signaling
- PTEN: levels 0-1
- NEMO: levels 0-1
- TAO1: levels 0-1
- TAB1_2: levels 0-1
- Cell_division: levels 0-1

Logical rules
- p21: level 1 if CyclinE = 0 and p21_mRNA = 1; otherwise 0
   inputs: CyclinE (inhibits), p21_mRNA (activates)
- pRB: level 1 if pRB = 0 and p27Kip1 = 1 and CyclinD1 = 0 and CyclinE = 0 or pRB = 1 and CyclinD1 = 0 and CyclinE = 0; otherwise 0
   inputs: pRB (activates), p27Kip1 (activates), CyclinD1 (inhibits), CyclinE (inhibits)
- p27Kip1: level 1 if MK2 = 1; otherwise 0
   inputs: MK2 (activates)
- Myc: level 1 if ERK = 0 and GSK3 = 0 and LEF1 = 1 and SMAD2_3_4_complex = 0 or ERK = 0 and GSK3 = 1 and eIF4E = 1 and LEF1 = 1 and SMAD2_3_4_complex = 0 or ERK = 1 and GSK3 = 0 and SMAD2_3_4_complex = 0 or ERK = 1 and GSK3 = 1 and eIF4E = 1 and SMAD2_3_4_complex = 0; otherwise 0
   inputs: ERK (activates), GSK3 (inhibits), eIF4E (activates), LEF1 (activates), SMAD2_3_4_complex (inhibits)
- CyclinD1: level 1 if p21 = 0 and Myc = 0 and NFkB = 1 or p21 = 0 and Myc = 1; otherwise 0
   inputs: p21 (inhibits), Myc (activates), NFkB (activates)
- E2F1: level 1 if pRB = 0 and Myc = 1; otherwise 0
   inputs: pRB (inhibits), Myc (activates)
- CyclinE: level 1 if pRB = 0 and p27Kip1 = 0 and E2F1 = 1 and Cdc6 = 1 and Pre_RC = 1; otherwise 0
   inputs: pRB (inhibits), p27Kip1 (inhibits), E2F1 (activates), Cdc6 (activates), Pre_RC (activates)
- ORC: level 1 if E2F1 = 0 and Cdc6 = 1 and Cdt1 = 1 and Pre_RC = 1 or E2F1 = 1; otherwise 0
   inputs: E2F1 (activates), Cdc6 (activates), Cdt1 (activates), Pre_RC (activates)
- Cdc6: level 1 if E2F1 = 0 and ORC = 1 and Cdc6 = 1 and Cdt1 = 1 and Pre_RC = 1 or E2F1 = 1 and ORC = 1; otherwise 0
   inputs: E2F1 (activates), ORC (activates), Cdc6 (activates), Cdt1 (activates), Pre_RC (activates)
- Cdt1: level 1 if Myc = 0 and E2F1 = 1 and ORC = 1 and Cdc6 = 1 or Myc = 1 and E2F1 = 0 and ORC = 1 and Cdc6 = 1 and Pre_RC = 1 or Myc = 1 and E2F1 = 1 and ORC = 1 and Cdc6 = 1; otherwise 0
   inputs: Myc (activates), E2F1 (activates), ORC (activates), Cdc6 (activates), Pre_RC (activates)
- Pre_RC: level 1 if ORC = 1 and Cdc6 = 1 and Cdt1 = 1; otherwise 0
   inputs: ORC (activates), Cdc6 (activates), Cdt1 (activates)
- CyclinA_mRNA: level 1 if pRB = 0 and E2F1 = 0 and FoxM1 = 1 or pRB = 0 and E2F1 = 1 or pRB = 1 and FoxM1 = 1; otherwise 0
   inputs: pRB (inhibits), E2F1 (activates), FoxM1 (activates)
- FoxM1: level 1 if Myc = 0 and Cdc25A = 0 and CyclinB = 1 and Plk1 = 1 and Cdk1 = 1 or Myc = 0 and Cdc25A = 1 and CyclinA = 0 and CyclinB = 1 and Plk1 = 1 and Cdk1 = 1 or Myc = 0 and Cdc25A = 1 and CyclinA = 1 and CyclinB = 0 and Cdc25B = 1 or Myc = 0 and Cdc25A = 1 and CyclinA = 1 and CyclinB = 1 and Cdc25B = 0 and Plk1 = 1 and Cdk1 = 1 or Myc = 0 and Cdc25A = 1 and CyclinA = 1 and CyclinB = 1 and Cdc25B = 1 or Myc = 1 and CyclinE = 0 and Cdc25A = 0 and CyclinB = 1 and Plk1 = 1 and Cdk1 = 1 or Myc = 1 and CyclinE = 0 and Cdc25A = 1 and CyclinA = 0 and CyclinB = 1 and Plk1 = 1 and Cdk1 = 1 or Myc = 1 and CyclinE = 0 and Cdc25A = 1 and CyclinA = 1 and CyclinB = 0 and Cdc25B = 1 or Myc = 1 and CyclinE = 0 and Cdc25A = 1 and CyclinA = 1 and CyclinB = 1 and Cdc25B = 0 and Plk1 = 1 and Cdk1 = 1 or Myc = 1 and CyclinE = 0 and Cdc25A = 1 and CyclinA = 1 and CyclinB = 1 and Cdc25B = 1 or Myc = 1 and CyclinE = 1; otherwise 0
   inputs: Myc (activates), CyclinE (activates), Cdc25A (activates), CyclinA (activates), CyclinB (activates), Cdc25B (activates), Plk1 (activates), Cdk1 (activates)
- Cdc25A: level 1 if pRB = 0 and CyclinE = 0 and FoxM1 = 1 and CyclinA = 0 and CyclinB = 1 or pRB = 0 and CyclinE = 0 and FoxM1 = 1 and CyclinA = 1 or pRB = 0 and CyclinE = 1 and FoxM1 = 1; otherwise 0
   inputs: pRB (inhibits), CyclinE (activates), FoxM1 (activates), CyclinA (activates), CyclinB (activates)
- CyclinA: level 1 if CyclinA_mRNA = 1 and Cdc25A = 1; otherwise 0
   inputs: CyclinA_mRNA (activates), Cdc25A (activates)
- Wee1: level 1 if CyclinA = 0 and CyclinB = 0 and CHEK1 = 1 or CyclinA = 0 and CyclinB = 1 and Plk1 = 0 and CHEK1 = 1 or CyclinA = 0 and CyclinB = 1 and Plk1 = 1 and Cdk1 = 0 and CHEK1 = 1 or CyclinA = 1 and Plk1 = 0 and CHEK1 = 1 or CyclinA = 1 and Plk1 = 1 and Cdk1 = 0 and CHEK1 = 1; otherwise 0
   inputs: CyclinA (inhibits), CyclinB (inhibits), Plk1 (inhibits), Cdk1 (inhibits), CHEK1 (activates)
- CyclinB: level 1 if FoxM1 = 1; otherwise 0
   inputs: FoxM1 (activates)
- Cdc25B: level 1 if FoxM1 = 1 and CHEK1 = 0; otherwise 0
   inputs: FoxM1 (activates), CHEK1 (inhibits)
- Plk1: level 1 if FoxM1 = 1 and Cdc25A = 0 and Wee1 = 0 and CyclinB = 1 and Cdk1 = 1 or FoxM1 = 1 and Cdc25A = 1 and CyclinA = 0 and Wee1 = 0 and CyclinB = 1 and Cdk1 = 1 or FoxM1 = 1 and Cdc25A = 1 and CyclinA = 1 and Wee1 = 0; otherwise 0
   inputs: FoxM1 (activates), Cdc25A (activates), CyclinA (activates), Wee1 (inhibits), CyclinB (activates), Cdk1 (activates)
- Cdc25C: level 1 if CyclinB = 1 and Cdc25B = 0 and Plk1 = 0 and Cdk1 = 1 and CHEK1 = 0 or CyclinB = 1 and Cdc25B = 0 and Plk1 = 1 and CHEK1 = 0 or CyclinB = 1 and Cdc25B = 1 and CHEK1 = 0; otherwise 0
   inputs: CyclinB (activates), Cdc25B (activates), Plk1 (activates), Cdk1 (activates), CHEK1 (inhibits)
- Cdk1: level 1 if Wee1 = 0 and CyclinB = 1 and Cdc25B = 0 and Cdc25C = 1 or Wee1 = 0 and CyclinB = 1 and Cdc25B = 1; otherwise 0
   inputs: Wee1 (inhibits), CyclinB (activates), Cdc25B (activates), Cdc25C (activates)
- p21_mRNA: level 1 if Myc = 0 and TP53 = 1; otherwise 0
   inputs: Myc (inhibits), TP53 (activates)
- MTORC1: level 1 if AKT = 1; otherwise 0
   inputs: AKT (activates)
- EGFR: level 1 if EGF = 1 and ERK = 0; otherwise 0
   inputs: EGF (activates), ERK (inhibits)
- RAS: level 1 if EGFR = 1; otherwise 0
   inputs: EGFR (activates)
- BRAF: level 1 if RAS = 1 and ERK = 0 and AKT = 0; otherwise 0
   inputs: RAS (activates), ERK (inhibits), AKT (inhibits)
- MEK: level 1 if BRAF = 1; otherwise 0
   inputs: BRAF (activates)
- ERK: level 1 if MEK = 0 and DUSP1 = 0 and ATM = 1 or MEK = 1 and DUSP1 = 0; otherwise 0
   inputs: MEK (activates), DUSP1 (inhibits), ATM (activates)
- PI3K: level 1 if EGFR = 0 and RAS = 1 and S6K1 = 0 and PTEN = 0 or EGFR = 1 and S6K1 = 0 and PTEN = 0; otherwise 0
   inputs: EGFR (activates), RAS (activates), S6K1 (inhibits), PTEN (inhibits)
- MTORC2: level 1 if PI3K = 1; otherwise 0
   inputs: PI3K (activates)
- S6K1: level 1 if MTORC1 = 1; otherwise 0
   inputs: MTORC1 (activates)
- AKT: level 1 if PI3K = 1 and MTORC2 = 1; otherwise 0
   inputs: PI3K (activates), MTORC2 (activates)
- GSK3: level 1 if ERK = 0 and S6K1 = 0 and AKT = 0 and APC = 1; otherwise 0
   inputs: ERK (inhibits), S6K1 (inhibits), AKT (inhibits), APC (activates)
- eIF4E: level 1 if MTORC1 = 1; otherwise 0
   inputs: MTORC1 (activates)
- p38: level 1 if DUSP1 = 0 and TAK1 = 0 and TP53 = 0 and TAO1 = 1 or DUSP1 = 0 and TAK1 = 1 and TP53 = 0; otherwise 0
   inputs: DUSP1 (inhibits), TAK1 (activates), TP53 (inhibits), TAO1 (activates)
- DUSP1: level 1 if p38 = 1; otherwise 0
   inputs: p38 (activates)
- JNK: level 1 if ERK = 0 and p38 = 0 and DUSP1 = 0 and TAK1 = 0 and Wnt = 1 or ERK = 0 and p38 = 0 and DUSP1 = 0 and TAK1 = 1 or ERK = 1 and p38 = 0 and DUSP1 = 0; otherwise 0
   inputs: ERK (activates), p38 (inhibits), DUSP1 (inhibits), TAK1 (activates), Wnt (activates)
- MK2: level 1 if p38 = 1; otherwise 0
   inputs: p38 (activates)
- NFkB: level 1 if IkBs = 0 or IkBs = 1 and STAT3 = 1; otherwise 0
   inputs: IkBs (inhibits), STAT3 (activates)
- LEF1: level 1 if bCAT = 1; otherwise 0
   inputs: bCAT (activates)
- TAK1: level 1 if TGFb = 0 and TAB1_2 = 1 or TGFb = 1; otherwise 0
   inputs: TGFb (activates), TAB1_2 (activates)
- IkBs: level 1 if IKKa_b = 0; otherwise 0
   inputs: IKKa_b (inhibits)
- TRAF6: level 1 if IL1R = 1; otherwise 0
   inputs: IL1R (activates)
- bCAT: level 1 if GSK3 = 0 and Wnt = 1 and APC = 0; otherwise 0
   inputs: GSK3 (inhibits), Wnt (activates), APC (inhibits)
- IKKa_b: level 1 if TAK1 = 1 and NEMO = 1; otherwise 0
   inputs: TAK1 (activates), NEMO (activates)
- APC: level 1 if Wnt = 0; otherwise 0
   inputs: Wnt (inhibits)
- SMAD4: level 1 if ERK = 0; otherwise 0
   inputs: ERK (inhibits)
- RAD51: level 1 if SSB_RS = 0 and DSB = 1 and CHEK1 = 0 and TP53 = 1 or SSB_RS = 0 and DSB = 1 and CHEK1 = 1 or SSB_RS = 1 and CHEK1 = 0 and TP53 = 1 or SSB_RS = 1 and CHEK1 = 1; otherwise 0
   inputs: SSB_RS (activates), DSB (activates), CHEK1 (activates), TP53 (activates)
- SSB_RS: level 1 if Cdc6 = 0 and PARP = 0 and Cell_division = 1 or Cdc6 = 1 and PARP = 0; otherwise 0
   inputs: Cdc6 (activates), PARP (inhibits), Cell_division (activates)
- DSB: level 1 if SSB_RS = 0 and BRCA = 0 and PARP = 0 and Cell_division = 1 or SSB_RS = 1 and BRCA = 0 and PARP = 0; otherwise 0
   inputs: SSB_RS (activates), BRCA (inhibits), PARP (inhibits), Cell_division (activates)
- BRCA: level 1 if RAD51 = 1; otherwise 0
   inputs: RAD51 (activates)
- RPA: level 1 if SSB_RS = 0 and DSB = 1 and TP53 = 1 or SSB_RS = 1 and TP53 = 1; otherwise 0
   inputs: SSB_RS (activates), DSB (activates), TP53 (activates)
- PARP: level 1 if RPA = 1; otherwise 0
   inputs: RPA (activates)
- ATM: level 1 if DSB = 0 and TP53 = 0 and ATR = 1 or DSB = 1 and TP53 = 0; otherwise 0
   inputs: DSB (activates), TP53 (inhibits), ATR (activates)
- MDM2: level 1 if AKT = 0 and ATM = 0 and TP53 = 1 and ATR = 0 or AKT = 1 and ATM = 0 and ATR = 0; otherwise 0
   inputs: AKT (activates), ATM (inhibits), TP53 (activates), ATR (inhibits)
- CHEK1: level 1 if ATR = 1 and CLSPN = 1; otherwise 0
   inputs: ATR (activates), CLSPN (activates)
- CHEK2: level 1 if ATM = 1; otherwise 0
   inputs: ATM (activates)
- TP53: level 1 if ATM = 0 and MDM2 = 0 and CHEK2 = 1 or ATM = 1 and MDM2 = 0; otherwise 0
   inputs: ATM (activates), MDM2 (inhibits), CHEK2 (activates)
- ATR: level 1 if SSB_RS = 0 and RPA = 1 or SSB_RS = 1; otherwise 0
   inputs: SSB_RS (activates), RPA (activates)
- CLSPN: level 1 if NFkB = 0 and ATR = 1 or NFkB = 1; otherwise 0
   inputs: NFkB (activates), ATR (activates)
- IL6R: level 1 if IL6 = 1; otherwise 0
   inputs: IL6 (activates)
- JAK: level 1 if IL6R = 1; otherwise 0
   inputs: IL6R (activates)
- STAT3: level 1 if JNK = 0 and JAK = 1 or JNK = 1; otherwise 0
   inputs: JNK (activates), JAK (activates)
- Survival: level 1 if CyclinA = 0 and CyclinB = 1 and Cdk1 = 1 and Replication_Catastrophe = 0 and Mitotic_Catastrophe = 0 or CyclinA = 1 and Replication_Catastrophe = 0 and Mitotic_Catastrophe = 0; otherwise 0
   inputs: CyclinA (activates), CyclinB (activates), Cdk1 (activates), Replication_Catastrophe (inhibits), Mitotic_Catastrophe (inhibits)
- Apoptosis: level 1 if Replication_Catastrophe = 0 and Mitotic_Catastrophe = 1 or Replication_Catastrophe = 1; otherwise 0
   inputs: Replication_Catastrophe (activates), Mitotic_Catastrophe (activates)
- Replication_Catastrophe: level 1 if DSB = 1; otherwise 0
   inputs: DSB (activates)
- Mitotic_Catastrophe: level 1 if DSB = 1 and Cell_division = 1; otherwise 0
   inputs: DSB (activates), Cell_division (activates)
- SMAD2: level 1 if SMAD2 = 1; otherwise 0
   inputs: SMAD2 (activates)
- SMAD3: level 1 if SMAD3 = 1; otherwise 0
   inputs: SMAD3 (activates)
- SMAD2_3_complex: level 1 if TGFb = 1 and SMAD2 = 1 and SMAD3 = 1; otherwise 0
   inputs: TGFb (activates), SMAD2 (activates), SMAD3 (activates)
- SMAD2_3_4_complex: level 1 if SMAD4 = 1 and SMAD2_3_complex = 1; otherwise 0
   inputs: SMAD4 (activates), SMAD2_3_complex (activates)
- PTEN: level 1 if TP53 = 1; otherwise 0
   inputs: TP53 (activates)
- NEMO: level 1 if ATM = 1; otherwise 0
   inputs: ATM (activates)
- TAO1: level 1 if ATM = 1; otherwise 0
   inputs: ATM (activates)
- TAB1_2: level 1 if p38 = 0 and TRAF6 = 0 and TNF = 1 or p38 = 0 and TRAF6 = 1; otherwise 0
   inputs: p38 (inhibits), TRAF6 (activates), TNF (activates)
- Cell_division: level 1 if CyclinB = 1 and Cdk1 = 1; otherwise 0
   inputs: CyclinB (activates), Cdk1 (activates)